Target: RABL3
Organism: Homo sapiens
Identifier: Q5HYI8
Protein name: Rab-like protein 3

Regulation collected from pathway and interaction resources:
AR (Androgen receptor) regulates transcription of RABL3 [HTRIdb; PMID 20610535]

Intercellular roles and location: intracellular